MNXR164656: alpha-N-dichloroacetyl-p-aminophenylserinol N-oxygenase

Reaction: a reduced two electron carrier + 2 O2 + alpha-N-dichloroacetyl-p-aminophenylserinol = chloramphenicol + Acceptor + 2 H2O
Not balanced or not checked.
Compounds:
- a reduced two electron carrier (MNXM36; metacycM:Donor-H2), H4*, charge 0, SMILES [H][*]([H])([H])[H]
- O2 (MNXM735438; chebi:15379), O2, charge 0, SMILES O=O
- alpha-N-dichloroacetyl-p-aminophenylserinol (MNXM748361; chebi:47325), C11H14Cl2N2O3, charge 0, SMILES NC1=CC=C([C@@H](O)[C@@H](CO)NC(=O)C(Cl)Cl)C=C1
- chloramphenicol (MNXM736341; chebi:17698), C11H12Cl2N2O5, charge 0, SMILES O=C(N[C@H](CO)[C@H](O)C1=CC=C([N+](=O)[O-])C=C1)C(Cl)Cl
- Acceptor (MNXM8975; keggC:C00028)
- H2O (WATER; mnx:WATER), H2O, charge 0, SMILES [H]O[H]
EC numbers: 1.14.99.67 (alpha-N-dichloroacetyl-p-aminophenylserinol N-oxygenase)

The same reaction in each source database:
- MetaCyc RXN-20205: alpha-N-dichloroacetyl-p-aminophenylserinol + a reduced two electron carrier + 2 dioxygen => chloramphenicol + an oxidized electron carrier + 2 H2O
